# valine---tRNA ligase
EC 6.1.1.9
Class: Ligases > Forming carbon-oxygen bonds > Ligases forming aminoacyl-tRNA and related compounds
Systematic name: L-valine:tRNAVal ligase (AMP-forming)
Also called: valyl-tRNA synthetase; valyl-transfer ribonucleate synthetase; valyl-transfer RNA synthetase; valyl-transfer ribonucleic acid synthetase; valine transfer ribonucleate ligase; valine translase

[Reaction]
  ATP + L-valine + tRNAVal = AMP + diphosphate + L-valyl-tRNAVal

[Reactions in KEGG]
  ATP + L-Valine + tRNA(Val) <=> AMP + Diphosphate + L-Valyl-tRNA(Val) (R03665)

[Substrates]
  ATP; L-valine; tRNA(Val)

[Products]
  AMP; diphosphate; L-valyl-tRNA(Val)

[Pathways]
  Aminoacyl-tRNA biosynthesis (map00970)

[Orthologs]
  valyl-tRNA synthetase (VARS, valS, K01873): human VARS2, VARS1; budding yeast VAS1; Arabidopsis TWN2, AT1G27160, EMB2247; E. coli valS

[History]
  EC 6.1.1.9 created 1961

[References]
  Berg P et al. The enzymic synthesis of amino acyl derivatives of ribonucleic acid. I. The mechanism of leucyl-, valyl-, isoleucyl- and methionyl ribonucleic acid formation. J Biol Chem 236:1726-1734 (1961)
  Bergmann FH et al. The enzymic synthesis of amino acyl derivatives of ribonucleic acid. II. The preparation of leucyl-, valyl-, isoleucyl- and methionyl ribonucleic acid synthetases from Escherichia coli. J Biol Chem 236:1735-1740 (1961)
